Dimethylnitrosamine
organism not stated, Comparative Toxicogenomics Database, MeSH D004128

Interactions in context:
- CYP2E1 protein results in increased metabolism of and results in increased activity of Dimethylnitrosamine (PMID 16142352)
